GABPB2: innate immunity interactions
Curated in InnateDB. Organism: Homo sapiens.

ITGAX interacts with GABPB2 (physical association). electrophoretic mobility supershift assay, monocyte, histiocytic lymphoma cell, PMID 9295016